7,8-dihydroneopterin triphosphate biosynthesis in Hydrogenobaculum sp. (strain Y04AAS1)

Class: Cofactor biosynthesis

Sub-pathway: 7,8-dihydroneopterin triphosphate from GTP
Step 1 of 1: GTP cyclohydrolase 1, gene folE (HY04AAS1_0018), UniProt B4U640, EC 3.5.4.16
  GTP + H2O = 7,8-dihydroneopterin 3'-triphosphate + formate + H(+) [RHEA:17473]
  Evidence for the pathway: by sequence model
